1-Hexadecanoyl-2-(9Z-octadecenoyl)-sn-glycero-3-phosphate
KEGG compound C13889
Also called: 1-Hexadecanoyl-2-(9Z-octadecenoyl)-sn-glycerol 3-phosphate

## Properties
  Formula: C37H71O8P
  Exact mass: 674.4887
  Mol weight: 674.93

## Classification
  Lipids > GP  Glycerophospholipids > GP10 Glycerophosphates > GP1001 Diacylglycerophosphates

## Cross-references
  PubChem: 854134
  ChEBI: 64844
  LIPIDMAPS: LMGP10010032
  J-GLOBAL: J711.900C
